Organism: Pseudomonadaceae
Source: RegPrecise 3
Regulator type: Transcription factor
Genomes: Azotobacter vinelandii AvOP (1 genes); Pseudomonas putida KT2440 (1 genes)
Most common sites: AACTGTACTGG-(8)-ACATAACAGTT-(6)-AATTGTGTTGG, AACTGTGCTGG-(8)-GCATAACAGTT-(6)-AAGTGTATTGG

Regulated gene orthologs, most conserved first:
- COG697 (Permease of the drug/metabolite transporter (DMT) superfamily, COG697(RhaT)): 2 of 2 genomes (Avin_48150, PP2949)

Regulog: PP2948 - Pseudomonadaceae
Regulator family: GntR/MocR
